IAA-Asp-N-Glc (cpd25735) in ModelSEED biochemistry

formula C20H22N2O10, charge -2, mass 452.0; SMILES O=C([O-])C[C@H](NC(=O)Cc1cn([C@@H]2O[C@H](CO)[C@@H](O)[C@H](O)[C@H]2O)c2ccccc12)C(=O)[O-]; InChIKey SWNWAVRKVMTEIQ-ABLUPSKSSA-L

Synonyms: IAA-aspartate-N-beta-D-glucose; IAA-aspartic acid-N-beta-D-glucose; N-beta-D-glucosyl-(indol-3-yl)acetyl-L-aspartate; indole-3-acetyl-aspartate-N-beta-D-glucose; indole-3-acetyl-aspartic acid N-beta-glucose

MetaCyc CPD-9568

Formed in:
- Glucosylated-Glucose-Acceptors + IAA-Asp <=> IAA-Asp-N-Glc + Non-Glucosylated-Glucose-Acceptors (rxn25352, EC 2.4.1.-)
- Glucosylated-Glucose-Acceptors + IAA-Asp <=> IAA-Asp-N-Glc (rxn47062)
Consumed in:
- H2O + IAA-Asp-N-Glc <=> L-Aspartate + IAA-N-Glc (rxn25355, EC 3.5.1.-)